Automatic matches of the figure's words to Homo sapiens gene names (unchecked): GSS, GLS2, HT, SLC1A5, TFRC

Caption: Overview of the ferroptosis pathway. In many cells, cystine (Cys2) import via system is required for glutathione synthesis, and the function of glutathione peroxidase 4 (GPX4). GPX4 activity prevents the accumulation of lipid ROS that are lethal to the cell. Treatment blocks cystine uptake, ultimately depleting the cell of glutathione and inhibiting the function of GPX4. Direct inhibition of the rate-limiting glutathione synthetic enzyme glutamate-cysteine ligase (GCL) using buthionine-(S,R)-sulfoximine (BSO) can also lead to the same iron- and ROS-dependent ferroptotic phenotype. Other small molecule inducers of ferroptosis are indicated in red, while suppressors of ferroptosis are in blue. GCL Glutamate cysteine ligase, GSS glutathione synthetase, Cys cysteine, Glu glutamate, Gly glycine, Gln glutamine. α-KG alpha-ketoglutarate, GPNA l-g-glutamyl-p-nitroanilide, AOA amino oxyacetate, BHA butylated hydroxyanisole, BHT butylated hydroxytoluene, DFO deferoxamine, 2,2-BP 2,2-bipyridyl, CPX ciclopirox
Paper: Mechanisms of ferroptosis. Jennifer Yinuo Cao, et al. Cell Mol Life Sci. 2016;73:2195-2209. PMC4887533, F1
Pathway figure: Overview of the ferroptosis pathway
